# HypR regulon

Organism: Shewanella halifaxensis HAW-EB4
Source: RegPrecise 3
Regulator type: Transcription factor
Regulation mode: activator (repressor)
Size: 14 genes in 11 operons
Method: comparative genomics reconstruction; positions are relative to the first gene's start codon

Regulated operons:
Operon COG2423
  Site: ATAGTATAAAAT at -32 (score 4.6)
  COG2423 (Shal_3252): Predicted ornithine cyclodeaminase, mu-crystallin homolog
Operon hypE2-hypO
  Sites: ATTGTATACGCA at 14 (score 3.9); ATTGTATACAAT at 95 (score 5.3)
  hypE2 (Shal_2554): Proline racemase /4-hydroxyproline epimerase (EC 5.1.1.8)
  hypO (Shal_2553): D-amino acid dehydrogenase (EC 1.4.99.1) family protein in hydroxy-L-proline catabolic cluster
Operon colA1
  Site: ATTGTATGCAAA at -5 (score 5.1)
  colA1 (Shal_3056): Microbial collagenase, secreted (EC 3.4.24.3)
Operon ampP
  Site: AAAGTATACACT at -77 (score 3.7)
  ampP (Shal_2548): Xaa-Pro aminopeptidase (EC 3.4.11.9)
Operon prdP
  Site: TTTGTATATTTT at -125 (score 3.6)
  prdP (Shal_0974): Proline dipeptidase
Operon colA2
  Site: ATTGTATTCAAT at -43 (score 4.7)
  colA2 (Shal_0031): Microbial collagenase, secreted (EC 3.4.24.3)
Operon colA3
  Site: ATTGTATAAATT at -170 (score 4.5)
  colA3 (Shal_2840): Microbial collagenase, secreted (EC 3.4.24.3)
Operon hypD-hypE-hypH
  Sites: ATTGTATACAAT at -146 (score 5.3); TGCGTATACAAT at -65 (score 3.9)
  hypD (Shal_2555): 1-pyrroline-4-hydroxy-2-carboxylate deaminase (EC 3.5.4.22)
  hypE (Shal_2556): Proline racemase / 4-hydroxyproline epimerase (EC 5.1.1.8)
  hypH (Shal_2557): Ketoglutarate semialdehyde dehydrogenase (EC 1.2.1.26) # hydroxy-L-proline-inducible
Operon putA
  Site: ATTGTATACAAA at -68 (score 5.4)
  putA (Shal_3585): Proline dehydrogenase (EC 1.5.99.8) (Proline oxidase) / Delta-1-pyrroline-5-carboxylate dehydrogenase (EC 1.5.1.12)
Operon pdtP
  Site: AATGTATAAAAT at -26 (score 4.5)
  pdtP (Shal_1895): Predicted proline dipeptide/tripeptide permease, MFS family
Operon hypR
  Site: CTTGTATAAATA at -29 (score 3.6)
  hypR (Shal_2558): Predicted regulator for proline and hydroxyproline utilization, GntR family

Biological process: Proline and 4-hydrohyproline utilization
Effector: Proline; 4-hydroxyproline
Regulator family: GntR/Others
Regulator locus tag: Shal_2558
Regulog: HypR - Shewanellaceae
